Curated chemical-gene interactions, Comparative Toxicogenomics Database
Organism: Sus scrofa

Effects on cell and tissue processes:
- [deoxynivalenol affects regulation of cellular metabolic process] which results in increased abundance of the compound, in Intestinal Mucosa, Cell Line (PMID 35307453)

Compound: deoxyguanosine triphosphate (MeSH C029603)
